EC 1.1.99.12: sorbose dehydrogenase

Class: Oxidoreductases (EC 1.-.-.-) > Acting on the CH-OH group of donors (EC 1.1.-.-) > With other acceptors (EC 1.1.99.-)
Reaction catalysed:
- keto-L-sorbose + A = 5-dehydro-D-fructose + AH2
Rhea reactions: keto-L-sorbose + A = 5-dehydro-D-fructose + AH2 (RHEA:14713)
Comments:
- 2,6-dichloroindophenol can act as acceptor.
